Diloxanide furoate
KEGG compound C07637

## Properties
- Formula: C14H11Cl2NO4
- Exact mass: 327.0065
- Mol weight: 328.14

## Comment
- Same as: D02480

## Cross-references
- CAS: 3736-81-0
- PubChem: 9839
- ChEBI: 4601
- J-GLOBAL: J13.314K
